Equation: 7 isopentenyl diphosphate + (2E,6E)-farnesyl diphosphate = all-trans-decaprenyl diphosphate + 7 diphosphate
Left side:
- 7 x isopentenyl diphosphate [isopentenyl diphosphate(3−)]: CHEBI:128769; formula C5H9O7P2, charge -3; SMILES C=C(C)CCOP(=O)([O-])OP(=O)([O-])[O-]
- (2E,6E)-farnesyl diphosphate [2-trans,6-trans-farnesyl diphosphate(3−)]: CHEBI:175763; formula C15H25O7P2, charge -3; SMILES CC(C)=CCC/C(C)=C/CC/C(C)=C/COP(=O)([O-])OP(=O)([O-])[O-]
Right side:
- all-trans-decaprenyl diphosphate [all-trans-decaprenyl diphosphate(3−)]: CHEBI:60721; formula C50H81O7P2, charge -3; SMILES CC(C)=CCC/C(C)=C/CC/C(C)=C/CC/C(C)=C/CC/C(C)=C/CC/C(C)=C/CC/C(C)=C/CC/C(C)=C/CC/C(C)=C/CC/C(C)=C/COP(=O)([O-])OP(=O)([O-])[O-]
- 7 x diphosphate [diphosphate(3−)]: CHEBI:33019; formula HO7P2, charge -3; SMILES O=P([O-])([O-])OP(=O)([O-])O
Reaction SMILES (left to right): C=C(C)CCOP(=O)([O-])OP(=O)([O-])[O-].C=C(C)CCOP(=O)([O-])OP(=O)([O-])[O-].C=C(C)CCOP(=O)([O-])OP(=O)([O-])[O-].C=C(C)CCOP(=O)([O-])OP(=O)([O-])[O-].C=C(C)CCOP(=O)([O-])OP(=O)([O-])[O-].C=C(C)CCOP(=O)([O-])OP(=O)([O-])[O-].C=C(C)CCOP(=O)([O-])OP(=O)([O-])[O-].CC(C)=CCC/C(C)=C/CC/C(C)=C/COP(=O)([O-])OP(=O)([O-])[O-]>>CC(C)=CCC/C(C)=C/CC/C(C)=C/CC/C(C)=C/CC/C(C)=C/CC/C(C)=C/CC/C(C)=C/CC/C(C)=C/CC/C(C)=C/CC/C(C)=C/COP(=O)([O-])OP(=O)([O-])[O-].O=P([O-])([O-])OP(=O)([O-])O.O=P([O-])([O-])OP(=O)([O-])O.O=P([O-])([O-])OP(=O)([O-])O.O=P([O-])([O-])OP(=O)([O-])O.O=P([O-])([O-])OP(=O)([O-])O.O=P([O-])([O-])OP(=O)([O-])O.O=P([O-])([O-])OP(=O)([O-])O
Status: approved, chemically balanced.

Enzymes curated in Swiss-Prot (8 proteins, 5 organisms):
- Homo sapiens (Human): PDSS1 (Q5T2R2; physiological direction left-to-right; experimental; PMID:16262699); PDSS2 (Q86YH6; physiological direction left-to-right; experimental; PMID:16262699)
- Dictyostelium discoideum (Social amoeba): coq1 (Q54VJ9)
- Mus musculus (Mouse): Pdss1 (Q33DR2; physiological direction left-to-right; by similarity); Pdss2 (Q33DR3; physiological direction left-to-right; by similarity)
- Rattus norvegicus (Rat): Pdss2 (Q5U2R1; physiological direction left-to-right; by similarity)
- Schizosaccharomyces pombe (strain 972 / ATCC 24843) (Fission yeast): dlp1 (O13851); dps1 (O43091)

Literature: PMID:16262699, PMID:17916383

Enzyme classification: EC 2.5.1.91, all-trans-decaprenyl-diphosphate synthase
Gene Ontology function: GO:0097269 all-trans-decaprenyl-diphosphate synthase activity
Cross-references: Reactome R-HSA-2162253.5; MetaCyc RXN-9106; KEGG R09249
Rhea entry RHEA:27802.
